glycerol degradation II

Source: MetaCyc pathway diagram

Processes:
1. NAD+ + glycerol <=> dihydroxyacetone + NADH + H+
   catalysed by: GldA (needs or is activated by ammonium, Rb+, K+) (inhibited by 8-hydroxyquinoline, N-ethylmaleimide, Cu2+, Ca2+, o-phenanthroline); glycerol dehydrogenase (needs or is activated by ammonium) (inhibited by iodoacetamide, 2-mercaptoethanol, EDTA, dithioerythritol, N-ethylmaleimide); DhaD (needs or is activated by Mn2+) (inhibited by Zn2+)
2. ATP + dihydroxyacetone => ADP + DHAP + H+
   catalysed by: dihydroxyacetone kinase; dihydroxyacetone kinase / FAD-AMP lyase (cyclizing); dihydroxyacetone kinase 2; dihydroxyacetone kinase 1; DhaK (needs or is activated by Ca2+, Mg2+)

Identifier: PWY-6131
